# 1-acyl-sn-glycerol

SwissLipids class SLM:000000341.
Abbreviation: MAG | MG
Synonyms: Monoacylglycerol
Parent class: 1(3)-acylglycerol
Formula: C4H7O4R
SMILES: OC[C@H](O)COC([*])=O
ChEBI: CHEBI:64683
Lipid structures in the class: 51
PMIDs: 10685032, 15939762, 18037386, 8663293, 9603941

1-acyl-sn-glycero-3-phosphate + H2O => 1-acyl-sn-glycerol + phosphate (RHEA:33156), catalysed by LPP1 (Saccharomyces cerevisiae S288c), Ppap2a (Rattus norvegicus)
1-acyl-sn-glycerol + 1,2-diacyl-sn-glycero-3-phosphocholine => 1-acyl-sn-glycero-3-phosphocholine + 1,2-diacyl-sn-glycerol (RHEA:32860), catalysed by LRO1 (Saccharomyces cerevisiae S288c)
ATP + 1-acyl-sn-glycerol => H+ + ADP + 1-acyl-sn-glycero-3-phosphate (RHEA:33748), catalysed by AGK (Homo sapiens)
Proteins acting on it or on its members in Saccharomyces cerevisiae (strain ATCC 204508 / S288c) (Baker's yeast): LPP1 (Lipid phosphate phosphatase 1), LRO1 (Phospholipid:diacylglycerol acyltransferase)
Proteins acting on it or on its members in Rattus norvegicus (Rat): Plpp1 (Phospholipid phosphatase 1)
Proteins acting on it or on its members in Homo sapiens (Human): AGK (Acylglycerol kinase, mitochondrial)